Bathorhodopsin (cpd03510) in ModelSEED biochemistry

formula C20H28R, charge 0, mass 269.0; SMILES *=C/C=C(C)/C=C/C=C(C)/C=C/C1=C(C)CCCC1(C)C

KEGG C05914; BiGG bathorhodopsin

Formed in:
- Rhodopsin <=> Bathorhodopsin (rxn06276)
- hn + Rhodopsin <=> Bathorhodopsin (rxn11969)
- Rhodopsin + 1.6 photon (451 to 526 nm, blue/green) <=> Bathorhodopsin (rxn35466)
Consumed in:
- Bathorhodopsin <=> Lumirhodopsin (rxn03415)